MNXR123665: reaction in the MetaNetX namespace

Reaction: formaldehyde + a reduced two electron carrier + (S)-nornicotine = (S)-nicotine + Acceptor + H2O
Not balanced or not checked.
Compounds:
- formaldehyde (MNXM1364673; chebi:16842), CH2O, charge 0, SMILES [H]C([H])=O
- a reduced two electron carrier (MNXM36; metacycM:Donor-H2), H4*, charge 0, SMILES [H][*]([H])([H])[H]
- (S)-nornicotine (MNXM738480; chebi:190184), C9H13N2, charge 1, SMILES C1=CC([C@@H]2CCC[NH2+]2)=CN=C1
- (S)-nicotine (MNXM727560; chebi:59806), C10H15N2, charge 1, SMILES C[NH+]1CCC[C@H]1C1=CN=CC=C1
- Acceptor (MNXM8975; keggC:C00028)
- H2O (WATER; mnx:WATER), H2O, charge 0, SMILES [H]O[H]

The same reaction in each source database:
- MetaCyc RXN66-101: (S)-nicotine + H2O + an oxidized electron carrier => a reduced two electron carrier + (S)-nornicotine + formaldehyde
- ModelSEED rxn40542: H2O + Nicotine + Acceptor = Formaldehyde + Nornicotine + Donor-H2
